Organism: Saccharomyces cerevisiae S288C

Components:
1. VPS51 (Vacuolar protein sorting-associated protein 51, UniProt P36116)
2. VPS52 (Vacuolar protein sorting-associated protein 52, UniProt P39904)
3. VPS53 (Vacuolar protein sorting-associated protein 53, UniProt P47061)
4. VPS54 (Vacuolar protein sorting-associated protein 54, UniProt Q12071)

Evidence: physical interaction evidence used in manual assertion (ECO:0000353); intact:EBI-2435181

Complex: GARP tethering complex
Complex Portal accession: CPX-1718
Also called: Golgi-associated retrograde protein complex; VFT complex; VPS fifty three complex; Vps fifty three tethering complex

Tethering complex required for retrograde traffic from both the early and late endosomes to the Golgi during vesicle trafficking,sorting cargo for recycling to the plasma membrane or degradation in vacuoles. Links the vesicle through the SNARE proteins such as TGL1 (Q03322) to the Golgi, leading to membrane fusion between late Golgi and endosomal vesicles. Required for the recycling of amino-phospholipid flippases and cell wall synthesis proteins, thus playing a role in lipid homeostasis. Essential role in meiotic progression and spore formation.

Properties: Belongs to the belongs to the family of CATCHR (complexes associated with tethering containing helical rods) complexes

Gene Ontology: GARP complex (GO:0000938); retrograde transport, endosome to Golgi (GO:0042147); SNARE binding (GO:0000149); cellular sphingolipid homeostasis (GO:0090156); protein targeting to vacuole (GO:0006623)